EC 2.1.1.357: [histone H3]-lysine36 N-dimethyltransferase (BRENDA)
Reaction: 2 S-adenosyl-L-methionine + = 2 S-adenosyl-L-homocysteine +
Synonyms: Ash1L, EC 2.1.1.43, H3K36 KMTase, H3K36 methyltransferase, H3K36-specific methyltransferase, histone H3 lysine 36 methyltransferase, KMT3B, KMT3C, Metnase, MMSET, NSD1, NSD2, NSD3, nuclear receptor SET domain containing protein 2, nuclear receptor-binding SET domain protein 2, SET, SETD2, SETMAR, Smyd2, Whsc1, WHSC1L1
BRENDA pathways: carnitine metabolism
KEGG pathways: Lysine degradation

Protein:
- Homo sapiens [Wagner 2012, Fang 2016]
- Ash1l (Q99MY8); Mus musculus [Miyazaki 2013]
- ASH1L (Q9NR48); Homo sapiens [Eram 2015]
- NSD1 (Q96L73); Homo sapiens [Qiao 2011, Morishita 2011]
- NSD1 (Q96L73) (isoform NSD1); Homo sapiens [Shen 2020]
- NSD1 (Q96L73), ASH1L (Q9NR48); Homo sapiens [Rogawski 2016]
- NSD2 (O96028); Homo sapiens [Poulin 2016b]
- Nsd2 (Q8BVE8); Mus musculus [Zhou 2019]
- Q96028; Homo sapiens [Poulin 2016a]
- SETMAR (Q53H47); Homo sapiens [Fnu 2011]

Natural substrates and products:
- the enzyme does not methylate free histone octamers or (H3-H4)2 tetramers bound to DNA; Mus musculus [Miyazaki 2013]
- 2 S-adenosyl-L-methionine + [histone H3]-L-lysine36 -> 2 S-adenosyl-L-homocysteine + [histone H3]-N6,N6-dimethyl-L-lysine36; Homo sapiens [Poulin 2016a]
- 2 S-adenosyl-L-methionine + a [histone H3]-L-lysine36 -> 2 S-adenosyl-L-homocysteine + a [histone H3]-N6,N6-dimethyl-L-lysine36 (overall reaction); Homo sapiens, Mus musculus [Rogawski 2016, Qiao 2011, Zhou 2019, Wagner 2012, Miyazaki 2013, Fnu 2011, Poulin 2016b, Fang 2016]
- S-adenosyl-L-homocysteine + nuclear factor-kappaB -> ? (NSD1 also methylates nonhistone proteins, including the p65 subunit of nuclear factor-kappaB at Lys218 and Lys221); Homo sapiens [Rogawski 2016]
- S-adenosyl-L-homocysteine + p65 subunit of nuclear factor-kappaB -> ?; Homo sapiens [Wagner 2012]
- S-adenosyl-L-methionine + a [histone H3]-L-lysine36 -> S-adenosyl-L-homocysteine + a [histone H3]-N6-methyl-L-lysine36; Homo sapiens, Mus musculus [Rogawski 2016, Qiao 2011, Zhou 2019, Wagner 2012, Miyazaki 2013, Fnu 2011, Poulin 2016b, Fang 2016]
- S-adenosyl-L-methionine + a [histone H3]-N6-methyl-L-lysine36 -> S-adenosyl-L-homocysteine + a [histone H3]-N6,N6-dimethyl-L-lysine36; Homo sapiens, Mus musculus [Rogawski 2016, Qiao 2011, Zhou 2019, Wagner 2012, Miyazaki 2013, Fnu 2011, Fang 2016]
- S-adenosyl-L-methionine + a [histone H3]-N6-methyl-L-lysine36 -> S-adenosyl-L-homocysteine + a [histone H3]-N6,N6-dimethyl-L-lysine36 (preferred reaction); Homo sapiens [Poulin 2016b]

Substrates and products:
- enzyme mono- and dimethylates H3K36 and is inactive with H3K4 as substrate. Nucleosome containing histone H3 mutant K36A or histone H3 peptide 18-44 are not substrates. Isoform SETD2 is able to trimethylate H3K36 in vitro; Homo sapiens [Eram 2015]
- the catalytic domain does not methylate recombinant nucleosomes containing histone H3 K36A mutants; Homo sapiens [Qiao 2011]
- S-adenosyl-L-methionine + chicken nucleosome -> S-adenosyl-L-homocysteine + chicken nucleosome N6-methyl-L-lysine; Homo sapiens [Eram 2015]
- S-adenosyl-L-methionine + histone H3(K36) -> S-adenosyl-L-homocysteine + histone H3(K36) N6-methyl-L-lysine; Homo sapiens [Eram 2015]
- S-adenosyl-L-methionine + recombinant nucleosome -> S-adenosyl-L-homocysteine + recombinant nucleosome N6-methyl-L-lysine; Homo sapiens [Eram 2015]

Metals and ions:
- Zn2+ (contains zinc); Homo sapiens [Qiao 2011]

Inhibitors (-):
- A-893 (inhibitor of SMYD2); Homo sapiens [Rogawski 2016]
- AZ505 (inhibitor of SMYD2); Homo sapiens [Rogawski 2016]
- histone H3.3 K36M mutant protein (inhibits the H3K36 methyltransferases MMSET and SETD2); Homo sapiens [Fang 2016]
- histone H3K36M-containing polynucleosome; Homo sapiens [Poulin 2016a]
- LLY-507 (inhibitor of SMYD2); Homo sapiens [Rogawski 2016]

IC50:
- 0.0000028 mM for A-893 (pH and temperature not specified in the publication); Homo sapiens [Rogawski 2016]
- 0.000015 mM for LLY-507 (pH and temperature not specified in the publication); Homo sapiens [Rogawski 2016]

KM:
- 0.00003 mM for recombinant nucleosome (pH 9.0, 23°C); Homo sapiens [Eram 2015]
- 0.00027 mM for chicken nucleosome (pH 9.0, 23°C); Homo sapiens [Eram 2015]
- 0.0028 mM for S-adenosyl-L-methionine (cosubstrate recombinant nucleosome, pH 9.0, 23°C); Homo sapiens [Eram 2015]
- 0.0038 mM for S-adenosyl-L-methionine (cosubstrate chicken nucleosome, pH 9.0, 23°C); Homo sapiens [Eram 2015]

kcat:
- 0.0001 s-1 for recombinant nucleosome (pH 9.0, 23°C); Homo sapiens [Eram 2015]
- 0.0031 s-1 for chicken nucleosome (pH 9.0, 23°C); Homo sapiens [Eram 2015]

Function:
- malfunction (NSD1 enzyme mutants are associated with Sotos syndrome, myelodysplastic syndrome and cancer. NSD2 enzyme mutants are associated with Wolf-Hirschhorn syndrome and multiple myeloma); Homo sapiens [Wagner 2012]
- malfunction (germline deletion of NSD2 causes Wolf-Hirschhorn syndrome, a developmental disorder characterized by craniofacial defects, growth retardation and microcephaly); Homo sapiens [Rogawski 2016]
- malfunction (mutations in NSD1 cause Sotos syndrome, a condition of childhood overgrowth and intellectual disability); Homo sapiens [Rogawski 2016]
- malfunction (specific knockout of cardiac enzyme does not lead to ventricular remodelling); Mus musculus [Zhou 2019]
- malfunction (the enzyme methylates Lys36 of histone H3 to promote the establishment of Hox gene expression by counteracting polycomb silencing); Mus musculus [Miyazaki 2013]
- physiological function (ASH1L is a HOX gene activator and important transcriptional regulator during development); Homo sapiens [Rogawski 2016]
- physiological function (NSD2 is an important developmental regulator and oncogene. ASH1L is a HOX gene activator and important transcriptional regulator during development. SMYD2 promotes cancer cell proliferation in head and neck squamous cell carcinoma and esophageal squamous-cell carcinoma. SETMAR protein is linked to cancer via its role in DNA repair. The tumor suppressor SETD3 is implicated in DNA replication and repair due to its interaction with proliferating cell nuclear antigen); Homo sapiens [Rogawski 2016]
- physiological function (NSD2 is an important developmental regulator and oncogene. SMYD2 promotes cancer cell proliferation in head and neck squamous cell carcinoma and esophageal squamous-cell carcinoma. SETMAR protein is linked to cancer via its role in DNA repair. The tumor suppressor SETD3 is implicated in DNA replication and repair due to its interaction with proliferating cell nuclear antigen); Homo sapiens [Rogawski 2016]
- physiological function (the enzyme behaves as an oncogene in multiple cancers); Homo sapiens [Wagner 2012]
- physiological function (the enzyme enhances nonhomologous end-joining repair of, and survival after, DNA double-strand breaks); Homo sapiens [Fnu 2011]
- physiological function (the enzyme promotes ventricular remodelling mediated by the regulation of demethylation of [histone H3]-L-lysine36); Mus musculus [Zhou 2019]

Source tissue:
- bladder transitional cell carcinoma cell; Homo sapiens [Rogawski 2016]
- breast cancer cell; Homo sapiens [Rogawski 2016]
- chondroblastoma cell; Homo sapiens [Fang 2016]
- chondrocyte; Homo sapiens [Fang 2016]
- chronic lymphocytic leukemia cell; Homo sapiens [Rogawski 2016]
- colonic cancer cell; Homo sapiens [Rogawski 2016]
- embryonic stem cell; Mus musculus [Miyazaki 2013]
- esophageal squamous cell carcinoma cell line; Homo sapiens [Rogawski 2016]
- gastric cancer cell; Homo sapiens [Rogawski 2016]
- HCT-116 cell; Homo sapiens [Wagner 2012]
- head and neck squamous cell carcinoma cell; Homo sapiens [Rogawski 2016]
- HeLa cell; Homo sapiens [Poulin 2016b]
- HT-1080 cell; Homo sapiens [Fnu 2011]
- lung cancer cell; Homo sapiens [Rogawski 2016]
- lung squamous cell carcinoma cell; Homo sapiens [Rogawski 2016]
- lymphoblastic leukemia cell; Homo sapiens [Rogawski 2016]
- MCF-10A cell; Homo sapiens [Rogawski 2016]
- myeloma cell; Homo sapiens [Rogawski 2016]
- myocardium; Mus musculus [Zhou 2019]
- prostate gland cancer cell; Homo sapiens [Rogawski 2016]
- thyroid cancer cell; Homo sapiens [Rogawski 2016]

Crystal structure:
- catalytic domain, in 0.2 M lithium sulfate, 0.1 M HEPES, pH 7.5, and 25% (w/v) PEG 3350 at 20°C; Homo sapiens [Qiao 2011]
- the SET domain is composed of three groups of canonical beta-sheets arranged in a triangular fashion with a group of two beta-sheets closely neighboring a conserved alpha-helix defining a cleft for the binding to the histone-tail ligand. The cofactor AdoMet and substrate bind at two adjacent sites to the SET domain. The histone-tail ligand binds into a groove formed by both the SET and postSET domains. The cofactor AdoMet binds into a distinct pocket located on the other side of the SET domain and acts as a methyl group donor. Both AdoMet and the L-lysine-histone are connected through a narrow tunnel where the methyl group is channeled. In the structure of the peptide-less NSDx02SET domain, the postSET domain loop is extended on top of the histone binding site, which sterically prevents the binding of either H3K36 or H4K20 substrates. In the presence of ligand, a network of residues stabilizes the H4-peptide tail on the binding site; Homo sapiens [Morishita 2011]

Cloning:
- development of a modified Escherichia coli expression system; Homo sapiens [Shen 2020]
- expressed in Escherichia coli BL21(DE3)-RIPL cells; Homo sapiens [Qiao 2011]
- expressed in Sf9 insect cells; Homo sapiens [Poulin 2016b]

Purification:
- glutathione Sepharose column chromatography, Mono S cation exchange column chromatography, and Superdex S200 gel filtration; Homo sapiens [Poulin 2016b]
- glutathione-Sepharose column chromatography and Superdex 75 gel filtration; Homo sapiens [Qiao 2011]

Application:
- synthesis (expression of NSDs via tagging with a human influenza hemagglutinin tag greatly improves the quality of the recombinant NSDs, resulting in more than 95% pure, stable, and active NSD-hemagglutinins, with an increase in production yield up to 22.4fold and up to 6.25 mg/l from LB Eschewrichia coli culture, and without further purification); Homo sapiens [Shen 2020]

Names used:
- Ash1L; Homo sapiens [Eram 2015, Rogawski 2016, Wagner 2012, Fang 2016]
- Ash1L (gene name (absent, small, or homeotic discs 1-like)); Mus musculus [Miyazaki 2013]
- H3K36 KMTase; Homo sapiens [Rogawski 2016]
- H3K36 methyltransferase; Homo sapiens [Rogawski 2016, Wagner 2012, Fang 2016]
- H3K36-specific methyltransferase; Homo sapiens [Poulin 2016a]
- histone H3 lysine 36 methyltransferase; Homo sapiens [Poulin 2016a]
- KMT3B; Homo sapiens [Wagner 2012]
- Metnase; Homo sapiens [Fnu 2011]
- MMSET; Homo sapiens [Rogawski 2016, Wagner 2012, Poulin 2016b, Fang 2016]
- NSD1; Homo sapiens [Rogawski 2016, Qiao 2011, Wagner 2012, Fang 2016, Morishita 2011]
- NSD2; Homo sapiens, Mus musculus [Rogawski 2016, Poulin 2016a, Zhou 2019, Wagner 2012, Poulin 2016b]
- NSD3; Homo sapiens [Rogawski 2016]
- nuclear receptor SET domain containing protein 2; Homo sapiens [Poulin 2016b]
- nuclear receptor-binding SET domain protein 2; Homo sapiens [Poulin 2016a]
- SET (catalytic domain); Homo sapiens [Rogawski 2016]
- SETD2; Homo sapiens [Fang 2016]
- SETMAR; Homo sapiens [Rogawski 2016, Wagner 2012, Fnu 2011]
- Smyd2; Homo sapiens [Rogawski 2016, Wagner 2012]
- Whsc1; Homo sapiens [Rogawski 2016, Wagner 2012, Poulin 2016b, Fang 2016]
- WHSC1L1; Homo sapiens [Rogawski 2016]

References:
[Eram 2015] Eram, M.S.; Kuznetsova, E.; Li, F.; Lima-Fernandes, E.; Kennedy, S.; Chau, I.; Arrowsmith, C.H.; Schapira, M.; Vedadi, M. Kinetic characterization of human histone H3 lysine 36 methyltransferases, ASH1L and SETD2 (2015), Biochim. Biophys. Acta, 1850, 1842-1848.
[Rogawski 2016] Rogawski, D.; Grembecka, J.; Cierpicki, T. H3K36 methyltransferases as cancer drug targets Rationale and perspectives for inhibitor development (2016), Future Med. Chem., 8, 1589-1607 .
[Poulin 2016a] Poulin, M.; Schneck, J.; Matico, R.; Hou, W.; McDevitt, P.; Holbert, M.; Schramm, V. Nucleosome binding alters the substrate bonding environment of histone H3 lysine 36 methyltransferase NSD2 (2016), J. Am. Chem. Soc., 138, 6699-6702 .
[Qiao 2011] Qiao, Q.; Li, Y.; Chen, Z.; Wang, M.; Reinberg, D.; Xu, R. The structure of NSD1 reveals an autoregulatory mechanism underlying histone H3K36 methylation (2011), J. Biol. Chem., 286, 8361-8368 .
[Zhou 2019] Zhou, X.; Zhu, R.; Wu, X.; Xu, H.; Li, Y.; Xu, Q.; Liu, S.; Huang, H.; Xu, X.; Wan, L.; Wu, Q.; Liu, J. NSD2 promotes ventricular remodelling mediated by the regulation of H3K36me2 (2019), J. Cell. Mol. Med., 23, 568-575 .
[Wagner 2012] Wagner, E.; Carpenter, P. Understanding the language of Lys36 methylation at histone H3 (2012), Nat. Rev. Mol. Cell Biol., 13, 115-126 .
[Miyazaki 2013] Miyazaki, H.; Higashimoto, K.; Yada, Y.; Endo, T.A.; Sharif, J.; Komori, T.; Matsuda, M.; Koseki, Y.; Nakayama, M.; Soejima, H.; Handa, H.; Koseki, H.; Hirose, S.; Nishioka, K. Ash1l methylates Lys36 of histone H3 independently of transcriptional elongation to counteract polycomb silencing (2013), PLoS Genet., 9, e1003897 .
[Fnu 2011] Fnu, S.; Williamson, E.; De Haro, L.; Brenneman, M.; Wray, J.; Shaheen, M.; Radhakrishnan, K.; Lee, S.; Nickoloff, J.; Hromasa, R. Methylation of histone H3 lysine 36 enhances DNA repair by nonhomologous end-joining (2011), Proc. Natl. Acad. Sci. USA, 108, 551-556 .
[Poulin 2016b] Poulin, M.; Schneck, J.; Matico, R.; McDevitt, P.; Huddleston, M.; Hou, W.; Johnson, N.; Thrall, S.; Meek, T.; Schramm, V. Transition state for the NSD2-catalyzed methylation of histone H3 lysine 36 (2016), Proc. Natl. Acad. Sci. USA, 113, 1197-1201 .
[Fang 2016] Fang, D.; Gan, H.; Lee, J.; Han, J.; Wang, Z.; Riester, S.; Jin, L.; Chen, J.; Zhou, H.; Wang, J.; Zhang, H.; Yang, N.; Bradley, E.; Ho, T.; Rubin, B.; Bridge, J.; Thibodeau, S.; Ordog, T.; Chen, Y.; Van Wijnen, A.; Oliveira, A.; Xu, R.; Westendorf, J. The histone H3.3K36M mutation reprograms the epigenome of chondroblastomas (2016), Science, 352, 1344-1348 .
[Morishita 2011] Morishita, M.; Di Luccio, E. Structural insights into the regulation and the recognition of histone marks by the SET domain of NSD1 (2011), Biochem. Biophys. Res. Commun., 412, 214-219 .
[Shen 2020] Shen, Y.; Morishita, M.; di Luccio, E. High yield recombinant expression and purification of oncogenic NSD1, NSD2, and NSD3 with human influenza hemagglutinin tag (2020), Protein Expr. Purif., 166, 105506 .